2,4-dichlorophenoxyacetate degradation (MetaCyc pathway; reactions matched in BKMS-react)

1. 2,4-Dichlorophenoxyacetate + 2-Oxoglutarate + Oxygen <=> 2,4-Dichlorophenol + Glyoxylate + Succinate + CO2
   enzyme:  (EC 1.14.11)
   note: 2,4-dichlorophenoxyacetate alpha-ketoglutarate dioxygenase; natural substrates
   ids: KEGG R05419; MetaCyc RXN-9863
2. 2,4-dichlorophenol + NADPH + H+ + O2 = 3,5-dichlorocatechol + NADP+ + H2O
   enzyme: 2,4-dichlorophenol 6-monooxygenase (EC 1.14.13.20); phenol 2-monooxygenase (NADPH) (EC 1.14.13.7)
   note: natural substrates
   ids: KEGG R03997; MetaCyc 24-DICHLOROPHENOL-6-MONOOXYGENASE-RXN; BRENDA BR40433
Gene names in square brackets are Swiss-Prot proteins with that EC number.